EC 2.4.99.4: beta-galactoside alpha-2,3-sialyltransferase (BRENDA)
Reaction: CMP-N-acetylneuraminate + beta-D-galactosyl-(1->3)-N-acetyl-alpha-D-galactosaminyl-R= CMP + alpha-N-acetylneuraminyl-(2->3)-beta-D-galactosyl-(1->3)-N-acetyl-alpha-D-galactosaminyl-R
Synonyms: 2,3-sialyltransferase 1, alpha 2,3-sialyltransferase, alpha 2,3-ST , alpha(2,3)sialyltransferases, alpha-(2->3)-sialyltransferase, alpha-(2->3)-sialyltransferases, alpha-2,3-sialyltransferase, alpha/beta-galactoside alpha2,3-sialyltransferase, alpha2,3(N)ST, alpha2,3(O)ST, alpha2,3-(O)-sialyltransferase, alpha2,3-sialyltransferase, alpha2,3PST, alpha2-->3 sialyltransferase, alpha2-3 sialyltransferase, alpha2-3 sialyltransferase IV, alpha2-3-sialyltransferase, alpha2-3-sialyltransferase 1, alpha3-SA-T, alpha3SA-T, beta-D-Gal-(1-3)-D-GalNAc alpha-(2-3)-sialyltransferase, beta-galactoside a-2,3-sialyltransferase, beta-galactoside alpha-2,3-sialyltransferase , beta-galactoside alpha2,3-sialyltransferase, beta-galactosidealpha2,3-sialyltransferases, bifunctional lipopolysaccharide sialyltransferase, CMP-N-acetylneuraminate-beta-galactosamide-alpha-, CMP-N-acetylneuraminate:beta-D-galactoside alpha2-3 sialyltransferase, CMP-Neu5Ac:Glbeta1-3GalNAc alpha2,3-sialyltransferase, CMP-NeuAc:galactoside(alpha2-3)-sialyltransferase, CMP-SA:Galbeta3GalNAc-R alpha3-sialyltransferase, CMP-sialic acid:Galbeta1-3GalNAc-R alpha3-sialyltransferase, CstII, Gal beta 1,3 GalNAc alpha 2,3-sialyltransferase II, Gal-beta-1,3-GalNAc-alpha-2,3-sialyltransferase , Gal-NAc6S , Galbeta-1,3-GalNAc-beta-2,3-(O)-sialyltransferase, Galbeta1,3GalNAc alpha2,3-sialyltransferase, galbeta1,3galNAcalpha2,3-sialyltransferase, HAC1267, Lic3A, Lic3B, More, multifunctional sialyltransferase, NeuAc alpha-2,3-sialyltransferase, Pm1174, sialyltransferase, cytidine monophosphoacetylneuraminate-beta-galactoside alpha2-->3-, sialyltransferase-4A, SIAT4A, SIATFL , ST1, ST2, ST3, St3gal, ST3Gal I, ST3Gal II, ST3Gal III, ST3Gal IV, ST3Gal-I, ST3Gal-II, ST3Gal-III, ST3Gal-IV, ST3Gal-VI, ST3GalA.1 , ST3GalI, ST3GalIA , ST3O , STO3